MNXR174832: ATP phosphohydrolase (disaccharide-importing)

Reaction: H(+) [side 1] + ADP [side 1] + beta-D-cellohexaose [side 1] + phosphate [side 1] = ATP [side 1] + beta-D-cellohexaose [side 2] + H2O [side 1]
Mass and charge balanced. Transport between compartments.
EC numbers: 3.6.3.18 (Transferred entry: 7.5.2.2)

The same reaction in each source database:
- ModelSEED rxn18513 (ATP phosphohydrolase (disaccharide-importing); 3.6.3.18-RXN.ce.metaexp.CPD-13238_CPD-13238; oligosaccharide-transporting ATPase): H2O [inside] + ATP [inside] + Cellohexaose [outside] = ADP [inside] + Phosphate [inside] + H+ [inside] + Cellohexaose [inside]
